Organism: Mus musculus
Source: miRTarBase
Content: experimentally tested microRNA to target interactions; genes are those of the organism named

Weak evidence from HITS-CLIP聽, PMID 24038734 (1):
Slfn5

microRNA: hsa-miR-4735-5p
